# hsa-miR-4519

Organism: Homo sapiens
Source: miRTarBase
Content: experimentally tested microRNA to target interactions; genes are those of the organism named

Weak evidence from HITS-CLIP, PMID 19536157 (2):
MVK OVOL1

Weak evidence from HITS-CLIP, PMID 23313552 (2):
RPP25, SCAMP3

Weak evidence from HITS-CLIP, PMID 23824327 (9):
ASAH2, ASAH2B, ATXN2, CPSF2, PDLIM3, PLA2G12A, S1PR2, STK4, ZC3H14

Weak evidence from HITS-CLIP, PMID 24906430 (1):
- FEM1A (fem-1 homolog A)

Weak evidence from HITS-CLIP, PMID 27418678 (1):
FBRSL1

Weak evidence from PAR-CLIP, PMID 20371350 (12):
AK4 CAPZA1 MBD6 OSBPL3 PEDS1 PEDS1-UBE2V1 PHGDH POLQ SESN3 SHOC2 UBE2V1 ZNF680

Weak evidence from PAR-CLIP, PMID 21572407 (8):
PPP6C, GRB2, RSL24D1, ZNF805, GLO1, CASK, DAD1, SOCS5

Weak evidence from PAR-CLIP, PMID 22012620 (3):
- COLEC10 (collectin subfamily member 10)
- STC2 (stanniocalcin 2)
- MRPL22 (mitochondrial ribosomal protein L22)

Weak evidence from PAR-CLIP, PMID 22100165 (1):
RIMOC1

Weak evidence from PAR-CLIP, PMID 23446348 (6):
SNX16, PPP6R3, ZNRF2, CHIC1, FEM1B, UBE2D3

Weak evidence from PAR-CLIP, PMID 23592263 (25):
- SREK1IP1 (SREK1 interacting protein 1)
- GPAT4 (glycerol-3-phosphate acyltransferase 4)
- GNAS (GNAS complex locus)
- ANKHD1-EIF4EBP3 (ANKHD1-EIF4EBP3 readthrough)
- GNS (glucosamine (N-acetyl)-6-sulfatase)
- DDA1 (DET1 and DDB1 associated 1)
- SUV39H1 (SUV39H1 histone lysine methyltransferase)
- EIF4EBP3 (eukaryotic translation initiation factor 4E binding protein 3)
- INTU (inturned planar cell polarity protein)
- ATAD5 (ATPase family AAA domain containing 5)
- BDNF-AS (BDNF antisense RNA)
- QRFPR (pyroglutamylated RFamide peptide receptor)
- ARL8B (ARF like GTPase 8B)
- RHOA (ras homolog family member A)
- SMG1 (SMG1 nonsense mediated mRNA decay associated PI3K related kinase)
- MPLKIP (M-phase specific PLK1 interacting protein)
- BEND4 (BEN domain containing 4)
- LDOC1 (LDOC1 regulator of NFKB signaling)
- VPS4A (vacuolar protein sorting 4 homolog A)
- TRAF2 (TNF receptor associated factor 2)
- LMBR1L (limb development membrane protein 1 like)
- PATL1 (PAT1 homolog 1, processing body mRNA decay factor)
- ZNF449 (zinc finger protein 449)
- FRK (fyn related Src family tyrosine kinase)
- CSNK1E (casein kinase 1 epsilon)

Weak evidence from PAR-CLIP, PMID 23708386 (1):
SNX9

Weak evidence from PAR-CLIP, PMID 26701625 (18):
- SIN3A (SIN3 transcription regulator family member A)
- STK10 (serine/threonine kinase 10)
- BICDL1 (BICD family like cargo adaptor 1)
- IP6K1 (inositol hexakisphosphate kinase 1)
- ELFN2 (extracellular leucine rich repeat and fibronectin type III domain containing 2)
- SLC16A3 (solute carrier family 16 member 3)
- NACC1 (nucleus accumbens associated 1)
- SLC39A11 (solute carrier family 39 member 11)
- GPRC5A (G protein-coupled receptor class C group 5 member A)
- SRF (serum response factor)
- POLR2E (RNA polymerase II, I and III subunit E)
- ALDH9A1 (aldehyde dehydrogenase 9 family member A1)
- MSX1 (msh homeobox 1)
- NFE2L1 (NFE2 like bZIP transcription factor 1)
- TNRC6B (trinucleotide repeat containing adaptor 6B)
- MSI2 (musashi RNA binding protein 2)
- PEA15 (proliferation and apoptosis adaptor protein 15)
- FKBP4 (FKBP prolyl isomerase 4)

Weak evidence from PAR-CLIP, PMID 27292025 (3):
- MINK1 (misshapen like kinase 1)
- DUSP2 (dual specificity phosphatase 2)
- JPT2 (Jupiter microtubule associated homolog 2)
